Organism: Escherichia coli K-12
EC: 3.5.1.28

Function
Involved in N-acetylmuramoyl-L-alanine amidase activity. Involved in both cell wall peptidoglycans recycling and beta-lactamase induction. Specifically cleaves the amide bond between the lactyl group of N-acetylmuramic acid and the alpha- amino group of the L-alanine in degradation products containing an anhydro N-acetylmuramyl moiety.

Reactions catalysed
GlcNAc-1,6-anhMurNAc-L-Ala-?-D-Glu-DAP-D-Ala + Water => N-acetyl-β-D-glucosamine(anhydrous)-N-acetylmuramate + L-Ala-γ-D-Glu-DAP-D-Ala

Enzyme or complex: N-acetyl-anhydromuramyl-L-alanine-amidase (1,6-anhydro-N-acetylmuramyl-L-alanine amidase AmpD, ampD, UniProt P13016)